Reaction: H2O + Deisopropylhydroxyatrazine <-> NH3 + 2,4-Dihydroxy-6-(N'-ethyl)amino-1,3,5-triazine (SABIO-RK)
Pathways: Atrazine degradation; Microbial metabolism in diverse environments
KEGG Reaction: R05574